SAMD9L
Organism: Homo sapiens
Identifier: Q8IVG5
Protein name: Sterile alpha motif domain-containing protein 9-like

Regulation collected from pathway and interaction resources:
TP63 (Tumor protein 63) induces transcription of SAMD9L [ExTRI, NTNU.Curated; PMID 23019126]

Intercellular roles and location: intracellular